Pathway figure: Aminoshikimic acid pathway in bacteria as source of precursors for the synthesis of antibacterial and antiviral compounds
Paper: The aminoshikimic acid pathway in bacteria as source of precursors for the synthesis of antibacterial and antiviral compounds. Adelfo Escalante, et al. J Ind Microbiol Biotechnol. 2021 Dec;48(9-10):kuab053. PMC8788734, F3

Caption: Diversity of derived natural products from 3-amino-5-hydroxybenzoic acid (AHBA). Chemical structure of AHBA shown as reference. Chemical structures of ansamycin derivatives. Chemical structure of mitomycin derivatives. The AHBA moiety is highlighted in bold bonds and atoms in the chemical structures shown. For rifamycin: R = CH2COOH for rifamycin B, R = H for rifamycin SV. For saliniketal: R = H for saliniketal A, R = OH for saliniketal B. For mitomycin: R1 = OCH3 and R2 = H for mitomycin A, R1 = NH2 and R2 = H for mitomycin C, R1 = OCH3 and R2 = CH3 for mitomycin F. Modified from Kang et al. ().
